Relations of Homo sapiens CLVS2 in Comparative Toxicogenomics Database, through Pathway Commons
This database curates links between chemicals and genes. Its gene-to-gene pairs are inferred by rule, often only because both genes are linked to the same chemical, so the cited papers may not show a direct effect.

CLVS2 has its expression controlled by PPARA [PMID 19710929].
CLVS2 is affected by N(alpha)-methyl-L-tryptophan [PMID 31054353]; amiodarone [PMID 19774075]; benzo[a]pyrene [PMID 27901495]; decabromodiphenyl ether [PMID 24834073]; ethylparaben [PMID 37690743]; mercury dichloride [PMID 27188386]; paracetamol [PMID 26690555]; pirinixic acid [PMID 19710929].